Comparison between simulations and gene expression data
Predicting internal cell fluxes at sub-optimal growth. André Schultz, et al. BMC Syst Biol. 2015;9:18. PMC4397736, F3

Comparison between simulations and gene expression data. Comparison between selected simulated fluxes, using a combination of molecular weights and thermodynamic penalties, and associated gene expression. Plot axes are the same as the ones defined in the ptsG plot unless otherwise specified. Multiple genes associated with the same reaction are included in the same box. Reaction names are taken from the E. coli iJR904 reconstruction []. Yellow boxes indicate Pentose Phosphate Pathway, blue indicates glycolysis, green indicates TCA cycle and red indicates other reactions

Possible Homo sapiens genes, matched automatically to the figure's text: TUBB4A, PAEP, PREP, PTPN22, PGLS, BGN, GPI, PGPEP1, PFKL, PFKM, MDH2, ADCY1, ADCY2, ADCY3, ADCY4, ADCY5, ADCY6, ADCY7, ADCY8, ADCY9, ADCY10, CIT, DHDDS, PRNP, THADA, MALL, NFKBIZ
